Organism: Escherichia coli K-12 MG1655
EC: 2.5.1.31
General function: Involved in transferase activity, transferring alkyl or aryl (other than methyl) groups
Specific function: Generates undecaprenyl pyrophosphate (UPP) from isopentenyl pyrophosphate (IPP). UPP is the precursor of glycosyl carrier lipid in the biosynthesis of bacterial cell wall polysaccharide components such as peptidoglycan and lipopolysaccharide

## Reactions
Farnesyl pyrophosphate + 8 Isopentenyl pyrophosphate <=> di-trans,poly-cis-Undecaprenyl diphosphate + 8 Pyrophosphate + Undecaprenyl diphosphate
Farnesyl pyrophosphate + 8 Isopentenyl pyrophosphate => 8 Pyrophosphate + di-trans,octa-cis-undecaprenyl diphosphate

## Pathways
Secondary metabolites: methylerythritol phosphate and polyisoprenoid biosynthesis (PW000958); Terpenoid backbone biosynthesis (ec00900)

## Metabolites
Farnesyl pyrophosphate; Isopentenyl pyrophosphate; Pyrophosphate; Undecaprenyl diphosphate

## Gene Ontology
Function: catalytic activity; transferase activity; transferase activity, transferring alkyl or aryl (other than methyl) groups

## References
PMID 9882662, PMID 9278503, PMID 12756244, PMID 11744728, PMID 16738553, PMID 10217761, PMID 11581264, PMID 11076526

Protein: Undecaprenyl pyrophosphate synthase (uppS, b0174, UniProt P60472); also called UPP synthase, Di-trans,poly-cis-decaprenylcistransferase, Undecaprenyl diphosphate synthase, UDS